MNXR172064: reaction in the MetaNetX namespace

Reaction: NADH (MNXM10) + nitro blue tetrazolium dichloride (MNXM128708) = Reduced nitroblue tetrazolium (MNXM168997) + NAD(+) (MNXM8)
Not balanced or not checked.
Compounds:
- NADH (MNXM10; chebi:57945), C21H27N7O14P2, charge -2, SMILES NC(=O)C1=CN([C@@H]2O[C@H](COP(=O)([O-])OP(=O)([O-])OC[C@H]3O[C@@H](N4C=NC5=C4N=CN=C5N)[C@H](O)[C@@H]3O)[C@@H](O)[C@H]2O)C=CC1
- nitro blue tetrazolium dichloride (MNXM128708; chebi:9505), C40H30Cl2N10O6, charge 0, SMILES COC1=C([N+]2=NC(C3=CC=CC=C3)=NN2C2=CC=C([N+](=O)[O-])C=C2)C=CC(C2=CC(OC)=C([N+]3=NC(C4=CC=CC=C4)=NN3C3=CC=C([N+](=O)[O-])C=C3)C=C2)=C1.[Cl-].[Cl-]
- Reduced nitroblue tetrazolium (MNXM168997; sabiorkM:24988)
- NAD(+) (MNXM8; chebi:57540), C21H26N7O14P2, charge -1, SMILES NC(=O)C1=CC=C[N+]([C@@H]2O[C@H](COP(=O)([O-])OP(=O)([O-])OC[C@H]3O[C@@H](N4C=NC5=C4N=CN=C5N)[C@H](O)[C@@H]3O)[C@@H](O)[C@H]2O)=C1
EC numbers: 1.1.1

The same reaction in each source database:
- SABIO-RK 14163: NADH + H+ + Nitroblue tetrazolium = NAD+ + Reduced nitroblue tetrazolium
